SCNN1B: pathway-derived functional interactions
Reactome functional interaction network. Organism: Homo sapiens.

SCNN1B is acted on by [activation] WNK1, WNK2, WNK3, WNK4.
SCNN1B is acted on by [catalysis] NEDD4L, RAF1, SGK1, SGK2, SGK3, TSC22D3, WWP1.
SCNN1B is functionally linked, without direction, to [same complex] SCNN1A, SCNN1D, SCNN1G.
SCNN1B is functionally linked, without direction, to [shared input] RPS27A, UBA52, UBB, UBC.